# Dexoxadrol hydrochloride (USAN)
KEGG drug D03724

## Properties
- Formula: C20H23NO2. HCl
- Exact mass: 345.1496
- Mol weight: 345.86

## Efficacy
- Analgesic, Stimulant (central)

## Cross-references
- CAS: 631-06-1
- PubChem: 17397814
- LigandBox: D03724
